Menopausal hormone therapy-based on the role of estrogens, progestogens, and their metabolites in proliferation of breast cancer cells
Effects of menopausal hormone therapy-based on the role of estrogens, progestogens, and their metabolites in proliferation of breast cancer cells. Yu Deng, et al. Cancer Biol Med. 2022 Apr 15;19(4):432-449. PMC9088189, F2

Metabolic pathways of E2. There are 3 pathways of E2 metabolism: the 2-hydroxylation pathway, the 4-hydroxylation pathway, and the 16-hydroxylation pathway, of which the 2-hydroxylation pathway is the main metabolic pathway for E2. 2-OH E2, 2-hydroxyestradiol; COMT, catechol-O-methyltransferase; 4-OH E2, 4-hydroxyestradiol; 16α-OH E1, 16α-hydroxyestrone; E2-2,3-Q, E2-2,3-quinone; E2-3,4-Q, E2-3,4-quinone; ROS, reactive oxygen species.

Automatic matches of the figure's words to Mus musculus gene names (unchecked): oh, Comt, Och
